Glycan: (GlcNAc)1 (Man)2 (Asn)1
KEGG glycan G10768

Properties
* Mass: 527.5 (Asn)
* Composition: (GlcNAc)1 (Man)2 (Asn)1

Cross-references
* CCSD
* GlyTouCan: G71817IG
* JCGGDB: JCGG-STR026378
